fatty acid biosynthesis, initial steps

Organism: Saccharomyces cerevisiae S288C
Source: YeastPathways SGD 22.5

Reactions in order:
1. acetyl-CoA + ATP + hydrogencarbonate => H+ + malonyl-CoA + phosphate + ADP (EC 6.4.1.2; ACETYL-COA-CARBOXYLTRANSFER-RXN)
   enzyme: acetyl-CoA carboxylase, encoded by ACC1 (YNR016C); evidence: experimental, PMID 4628222, 8098706
   enzyme: acetyl-coenzyme A carboxylase, mitochondrial, encoded by HFA1 (YMR207C); evidence: experimental, PMID 14761959, 790615
2. a soluble [acyl-carrier protein] + malonyl-CoA => a malonyl-[acp] + coenzyme A (EC 2.3.1.39; MALONYL-COA-ACP-TRANSACYL-RXN)
   enzyme: malonyl CoA-acyl carrier protein transacylase, mitochondrial, encoded by MCT1 (YOR221C); evidence: experimental, PMID 9388293
3. acetyl-CoA + a soluble [acyl-carrier protein] => coenzyme A + an acetyl-[acp] (EC 2.3.1.38; ACP-S-ACETYLTRANSFER-RXN)
   no enzyme is linked to this step in the database
4. an acetyl-[acp] + a malonyl-[acp] + H+ => an acetoacetyl-[acp] + a soluble [acyl-carrier protein] + CO2 (EC 2.3.1.41, 2.3.1.179; 3-OXOACYL-ACP-SYNTH-BASE-RXN)
   enzyme: acetoacetyl-[acyl-carrier-protein] synthase, encoded by CEM1 (YER061C); evidence: experimental, PMID 8412701, 7988550
   follows step 2
5. an acetoacetyl-[acp] + NADPH + H+ => a (3R)-3-hydroxybutanoyl-[acp] + NADP+ (EC 1.1.1.100; RXN-9514)
   enzyme: 3-oxoacyl-[acyl-carrier-protein] reductase, encoded by OAR1 (YKL055C); evidence: experimental, PMID 14562095
6. a (3R)-3-hydroxybutanoyl-[acp] => H2O + a (2E)-but-2-enoyl-[acp] (EC 4.2.1.59; 4.2.1.58-RXN)
   no enzyme is linked to this step in the database
7. a butanoyl-[acp] + NADP+ => a (2E)-but-2-enoyl-[acp] + NADPH + H+ (EC 1.3.1.104, 1.3.1.10, 1.3.1.39; RXN-9515)
   enzyme: enoyl-[acyl-carrier-protein] reductase, mitochondrial, encoded by ETR1 (YBR026C); evidence: experimental, PMID 11509667, 12614607

Genes (8): ACC1, HFA1, MCT1, CEM1, OAR1, ETR1, FAS2, FAS1

Identifier: PWY3O-10
Synonyms: butyryl-ACP biosynthesis; de novo fatty acid biosynthesis; fasyn1; fatty acid biosynthesis, initial reactions
Pathway class: Fatty Acid Biosynthesis
Part of: superpathway of fatty acid biosynthesis, saturated; superpathway of fatty acid biosynthesis, saturated and unsaturated
Linked pathways: a butanoyl-[acp] -> fatty acid elongation -> myristate biosynthesis
Evidence: author statement, experimental
References: PMID 18059524, 65153, 16950653, 1100391, 365179, 10785388, 374077

Summary:
Fatty acids are essential to all organisms except for archaea; they are major constituents of cellular membranes, and are used for energy storage and for posttranslational protein modifications. Most organisms are capable of synthesizing long chain (C12:0-C16:0) saturated fatty acids de novo. Although the initiation and termination reactions may vary, the cyclic series of chain-lengthening reactions are essentially the same across all organisms. The fatty acid chain, which starts as a 2-carbon chain from acetyl-CoA, is extended two carbons at a time by the addition of an acetyl group from malonyl-CoA. When the final length of the fatty acid is achieved, fatty acid synthesis is terminated. Each cycle of chain elongation involves 5 reactions with the following enzymatic activities: malonyl transferase (EC: 2.3.1.39), ketoacyl synthase (EC: 2.3.1.41), ketoacyl reductase (EC: 1.1.1.100), 3-hydroxyacyl dehydratase (EC: 4.2.1.58, 4.2.1.59, and 4.2.1.61), and enoyl-acyl reductase (EC: 1.3.1.10). In yeast, fatty acid biosynthesis is terminated with the release of fatty acyl-CoAs from fatty acid synthase (FAS), the enzyme complex that carries out de novo fatty acid biosynthesis. Palmitoyl- (C16) and stearoyl-CoA (C18) are the main products in yeast, while myristoyl-CoA (C14) is only produced in small amounts. To synthesize palmitoyl-CoA (C16) one acetyl-CoA and 7 malonyl-CoA molecules are required. The elongation substrate, malonyl-CoA is synthesized from the carboxylation of acetyl-CoA (EC 6.4.1.2) by the biotin-containing enzyme, acetyl-CoA carboxylase (Acc1p) [PMID 1350093]). Acetyl-CoA carboxylase is activated by the biotin:apoprotein ligase (Bpl1p) [PMID 7649444]).

There are two types of FAS systems based on the organization of the catalytic sites. Fungi, animals, and some bacteria have type I FASs, which are large multi-functional proteins that contain all of the requisite catalytic active sites for fatty acid biosynthesis within domains on a single polypeptide (alpha) or on two polypeptides (alpha and beta). Fungal FASs are alpha6beta6 heterododecamers, animal FASs are alpha2 homodimers, and some type I bacterial FASs are alpha6 [PMID 17448991]. Bacteria, plants and mitochondria, on the other hand, have type II FAS systems, which are comprised of independent proteins, whereby each protein catalyzes a single step in the cyclic series of reactions [PMID 15952903].

The yeast FAS complex catalyzes a total of 8 reactions. The alpha subunit(Fas2p) catalyzes 3 reactions, ketoacyl synthase (EC: 2.3.1.41),ketoacyl reductase (EC: 1.1.1.100) and self pantetheinylation and the yeast beta subunit (Fas1p) catalyzes 5 reactions, acetyltransferase (EC 2.3.1.38), malonyl transferase (EC: 2.3.1.39),3-hydroxyacyl dehydratase (EC: 4.2.1.58, 4.2.1.59, and 4.2.1.61),enoyl-acyl reductase (EC: 1.3.1.10), and palmitoyl transferase (EC:2.3.1.-) [PMID 365179, 1100391, 10785388, 3528750, 374077].

FASs are regulated at the transcriptional and translational level as well as posttranslationally. In yeast, FAS is a housekeeping enzyme that is expressed constitutively at a low level, but its expression is also activated by the general yeast transcription factors Rap1, Abf1 and Reb1 [PMID 7925441] and theinositol/choline-responsive transcription factor heterodimer, Ino2p-Ino4p [PMID 1461729, 7862526]. The coordinate expression of the two subunits also appears to be regulated by Fas1p controlling the expression of FAS2 [PMID 11713312]. The FAS subunits are further regulated by proteolytic degradation of excess subunits. While the intact FAS multimeric complex (alpha6beta6 ) is stable, its individual subunits are rapidly degraded [PMID 1735446, 8262967].
